tucatinib
Homo sapiens, Comparative Toxicogenomics Database, MeSH C000705452

Tucatinib results in decreased activity of protein:
- UGT1A1, UGT1A10, UGT1A3, UGT1A6, UGT1A7, UGT1A8, UGT1A9, UGT2B15, UGT2B17 (PMID 37263554)

Effects on cell and tissue processes:
- tucatinib results in increased negative regulation of cellular glucuronidation, in Liver, Microsomes (PMID 37263554)
